MSC6 (SGD:S000005881)
Organism: Saccharomyces cerevisiae S288C
Type: Gene Ontology causal activity model

Annotated activities:
- MSC6 has mRNA binding [high throughput direct assay: PMID 23222640]
- MSC6 acts in reciprocal meiotic recombination [mutant phenotype: PMID 10511544]
Other statements:
- MSC6 (located in mitochondrial matrix) [direct assay: PMID 26780366]
- MSC6 (located in mitochondrion) [high throughput direct assay: PMID 16823961]